MNXR130155: streptopain

Reaction: 2-Aminobenzoyl-AIK + FG-3-nitrotyrosine = 2-Aminobenzoyl-AIKFG-3-nitrotyrosine + H2O
Not balanced or not checked.
Compounds:
- 2-Aminobenzoyl-AIK (MNXM162797; sabiorkM:26026)
- FG-3-nitrotyrosine (MNXM167736; sabiorkM:26077)
- 2-Aminobenzoyl-AIKFG-3-nitrotyrosine (MNXM165688; sabiorkM:26078)
- H2O (WATER; mnx:WATER), H2O, charge 0, SMILES [H]O[H]
EC numbers: 3.4.22.10 (streptopain)

The same reaction in each source database:
- SABIO-RK 10918: H2O + 2-Aminobenzoyl-AIKFG-3-nitrotyrosine = 2-Aminobenzoyl-AIK + FG-3-nitrotyrosine
